3-phenylpropanoate degradation in Shigella boydii serotype 4 (strain Sb227)

Class: Aromatic compound metabolism

Member: 3-phenylpropionate-dihydrodiol/cinnamic acid-dihydrodiol dehydrogenase, gene hcaB (SBO_2565), UniProt Q31XU9, EC 1.3.1.87
  3-(cis-5,6-dihydroxycyclohexa-1,3-dien-1-yl)propanoate + NAD(+) = 3-(2,3-dihydroxyphenyl)propanoate + NADH + H(+) [RHEA:25062]
  (2E)-3-(cis-5,6-dihydroxycyclohexa-1,3-dien-1-yl)prop-2-enoate + NAD(+) = (2E)-3-(2,3-dihydroxyphenyl)prop-2-enoate + NADH + H(+) [RHEA:25066]
  Function: Converts 3-phenylpropionate-dihydrodiol (PP-dihydrodiol) and cinnamic acid-dihydrodiol (CI-dihydrodiol) into 3-(2,3-dihydroxylphenyl)propanoic acid (DHPP) and 2,3-dihydroxicinnamic acid (DHCI), respectively.
  Evidence for the pathway: by sequence model
Member: 3-phenylpropionate/cinnamic acid dioxygenase ferredoxin subunit, gene hcaC (SBO_2564), UniProt Q31XV0
  Cofactors: [2Fe-2S] cluster
  Function: Part of the multicomponent 3-phenylpropionate dioxygenase, that converts 3-phenylpropionic acid (PP) and cinnamic acid (CI) into 3-phenylpropionate-dihydrodiol (PP-dihydrodiol) and cinnamic acid-dihydrodiol (CI-dihydrodiol), respectively. This protein seems to be a 2Fe-2S ferredoxin.
  Evidence for the pathway: by sequence model
Member: 3-phenylpropionate/cinnamic acid dioxygenase subunit alpha, gene hcaE (SBO_2562), UniProt Q31XV2, EC 1.14.12.19
  3-phenylpropanoate + NADH + O2 + H(+) = 3-(cis-5,6-dihydroxycyclohexa-1,3-dien-1-yl)propanoate + NAD(+) [RHEA:20357]
  (E)-cinnamate + NADH + O2 + H(+) = (2E)-3-(cis-5,6-dihydroxycyclohexa-1,3-dien-1-yl)prop-2-enoate + NAD(+) [RHEA:25058]
  Cofactors: Fe cation, [2Fe-2S] cluster
  Function: Part of the multicomponent 3-phenylpropionate dioxygenase. Converts 3-phenylpropionic acid (PP) and cinnamic acid (CI) into 3-phenylpropionate-dihydrodiol (PP-dihydrodiol) and cinnamic acid-dihydrodiol (CI-dihydrodiol), respectively.
  Evidence for the pathway: by sequence model
Member: 3-phenylpropionate/cinnamic acid dioxygenase subunit beta, gene hcaF (SBO_2563), UniProt Q31XV1, EC 1.14.12.19
  3-phenylpropanoate + NADH + O2 + H(+) = 3-(cis-5,6-dihydroxycyclohexa-1,3-dien-1-yl)propanoate + NAD(+) [RHEA:20357]
  (E)-cinnamate + NADH + O2 + H(+) = (2E)-3-(cis-5,6-dihydroxycyclohexa-1,3-dien-1-yl)prop-2-enoate + NAD(+) [RHEA:25058]
  Evidence for the pathway: by sequence model
